choline biosynthesis II

Organisms with evidence: Ricinus communis
Source: MetaCyc

Identifier: PWY-3542
Pathway class: Choline Biosynthesis
Part of: superpathway of choline biosynthesis
Linked pathways: ethanolamine -> choline biosynthesis I
Expected taxonomic range: Magnoliopsida
References: PMID 11481443, 12215503, 11461929, 14634155

Summary:
General Background

Choline is a fundamental metabolite in plants because of its contribution to the synthesis of the membrane phospholipid phosphatidylcholine, which accounts for 40 to 60% of lipids in non-plastid plant membranes [PMID 12215503]. Choline is also a precursor for the formation of glycine betaine ( glycine betaine biosynthesis III (plants)) in certain plants such as spinach, where this osmoprotectant is accumulated and confers also tolerance to salinity, drought, and other environmental stresses. In addition choline has been recognized as an essential nutrient for humans [PMID 11481443].

The choline biosynthetic pathway enables plants to decouple choline synthesis from lipid metabolism (Kennedy pathway - diacylglycerol and triacylglycerol biosynthesis) and provides them with the metabolic flexibility to adapt to environmental conditions where large and variable amounts of choline are beneficial for survival [PMID 11461929].

About This Pathway

The first step in choline biosynthesis is the direct decarboxylation of serine to ethanolamine [PMID 11461929], which is catalyzed by a serine decarboxylase unique to plants [PMID 14634155]. Ethanolamine is widely recognized as the entrance compound to choline biosynthesis.

The synthesis of choline from ethanolamine may take place at three parallel pathways, where three consecutive N-methylation steps are carried out either on free bases, phospho-bases, or phosphatidyl-bases [PMID 11481443].

The N-methylation of free base intermediates has been demonstrated in crude extracts of castor bean (Ricinus communis) endosperm tissue. In this nutritive tissue the first methylation step appears to favor ethanolamine [Prudhomme92] over phosphoethanolamine, which was thought to be the key substrate for further metabolic steps in the plant's choline/phosphocholine biosynthesis [Datko88b] [Datko88c]. The resulting monomethylethanolamine (MMEta) is than converted partially to dimethylethanolamine (DMEta) or phosphorylated to phosphomonomethylethanolamine (PMMEta). The DMEta is again partitioned between methylation to choline (Cho) and phosphorylation to phosphodimethylethanolamine (PDMEta). Taken together, it has been demonstrated that N-methylation in castor bean takes part on two different levels of intermediates, the free base laevel to produce choline (Cho) and the phospho-base level to generate phosphocholine (P-Cho) [Prudhomme92a].

The metabolic fate of the end products of those two pathways is different. Free choline accumulates in a major sequestered pool, and is more or less inaccessible for phosphatidylcholin biosynthesis. In contrast, phosphocholin is decidedly involved in this pathway supported by a high in vitro activity of the nucleotide (CDP) pathway [Kinney87a] [Tang97] as found in castor bean endosperm. Although the rate and direction of choline recycling still remains to be investigated, the extractable enzyme activities acting on different intermediate levels indicated a well developed capability of this plant to work efficiently with small, highly regulated pools.

Reaction steps:
1. H+ + L-serine => ethanolamine + CO2 (EC 4.1.1.-; RXN-5641)
   enzyme: serine decarboxylase, gene not recorded (protein serine decarboxylase subunit)
   enzyme: serine decarboxylase [Brassica napus], encoded by BnSDC
   enzyme: serine decarboxylase [Arabidopsis thaliana], encoded by AtSDC
2. S-adenosyl-L-methionine + ethanolamine => H+ + N-monomethylethanolamine + S-adenosyl-L-homocysteine (EC 2.1.1.-; RXN-5761)
   enzyme: ethanolamine N-methyltransferase, gene not recorded; activated by Mg2+; inhibited by ethanolamine, Ca2+
3. S-adenosyl-L-methionine + N-monomethylethanolamine => H+ + N-dimethylethanolamine + S-adenosyl-L-homocysteine (EC 2.1.1.-; RXN-5762)
   enzyme: N-monoethanolamine N-methyltransferase, gene not recorded
4. S-adenosyl-L-methionine + N-dimethylethanolamine => H+ + choline + S-adenosyl-L-homocysteine (EC 2.1.1.-; RXN-5763)
   enzyme: N-dimethylethanolamine N-methyltransferase, gene not recorded

Genes (2): BnSDC, AtSDC
